MNXR153757: 11-methyl-dodecanoyl-ACP malonyl-acyl-carrier-protein C-acyltransferase decarboxylating

Reaction: 11-methyl-dodecanoyl-ACP + carboxyacetyl-[acyl-carrier protein] = 13-methyl-3-oxo-tetra-decanoyl-ACP + CO2 + acyl carrier protein
Not balanced or not checked.
Compounds:
- 11-methyl-dodecanoyl-ACP (MNXM1091495; biggM:11mdACP)
- carboxyacetyl-[acyl-carrier protein] (MNXM731937; chebi:17330), C3H3O3S*, charge 0, SMILES [*]SC(=O)CC(=O)O
- 13-methyl-3-oxo-tetra-decanoyl-ACP (MNXM1091610; biggM:13m3otdACP)
- CO2 (MNXM13; chebi:16526), CO2, charge 0, SMILES O=C=O
- acyl carrier protein (named as in the source reaction)

The same reaction in each source database:
- BiGG 11MDAMCA (11-methyl-dodecanoyl-ACP malonyl-acyl-carrier-protein C-acyltransferase decarboxylating): Acyl carrier protein + CO2 CO2 + 13-methyl-3-oxo-tetra-decanoyl-ACP = H+ + Malonyl-[acyl-carrier protein] + 11-methyl-dodecanoyl-ACP
